Pathway figure: Hypothetical view of the pathogenic effects of IL-15 and IL-21 in celiac disease
Paper: Involvement of interleukin-15 and interleukin-21, two γ-chain-related cytokines, in celiac disease. Daniela De Nitto, et al. World J Gastroenterol. 2009 Oct 7;15(37):4609-4614. PMC2754507, F1

Caption: Hypothetical view of the pathogenic effects of IL-15 and IL-21 in celiac disease. In active celiac disease mucosa, IL-15 is produced by epithelial cells and antigen presenting cells (APC) in response to gluten stimulation. APC also produce interferon (IFN)-α, which stimulates CD4+ T cells to polarize along the Th1 pathway. IL-21 is produced by activated CD4+ T cells, including Th1 cells. IL-15 activates various pathways, which lead to the lysis and death of epithelial cells. IL-15 augments the production of granzyme B by IELs and IFN-γ by IELs and Th1 cells; enhances the expression of the activating NGK2D receptor on IELs; induces the NKG2D ligand, MICA, on epithelial cells. IL-21 seems to contribute to the tissue-damaging immune response in CD, given that this cytokine is able to enhance the production of perforin by IELs and IFN-γ by T cells, and to stimulate stromal cells to make extracellular matrix-degrading metalloproteinases.
